Biosynthesis of albomycin delta2, albomycin delta1, albomycin epsilon in Streptomyces sp. ATCC 700974

Organism: Streptomyces sp. ATCC 700974 (NCBI taxon 668825)
Biosynthetic class: NRPS, Type I (release by hydrolysis)
Locus: JN252488.1, positions 6184-34320. Evidence linking the locus to the compound: Knock-out studies
Annotation: completeness unknown, quality questionable.

Compounds
albomycin delta2: SMILES CC(=O)N(CCC[C@@H](C(=O)N[C@@H](CCCN(C(=O)C)O)C(=O)N[C@@H](CCCN(C(=O)C)O)C(=O)N[C@@H](CO)C(=O)N[C@H]([C@@H]([C@@H]1[C@@H]([C@H]([C@@H](S1)N2C=C/C(=N\C(=O)N)/N(C2=O)C)O)O)O)C(=O)O)N)O.[Fe]; bioactivity: anti-Gram-negative; database ids pubchem:86290052
albomycin delta1: SMILES CC(=O)N1CCC[C@H](N)C(=O)N[C@H]2CCCN(O[Fe](O1)ON(CCC[C@H](NC2=O)C(=O)N[C@@H](CO)C(=O)N[C@H]([C@H](O)[C@H]1S[C@H]([C@H](O)[C@H]1O)n1ccc(=O)n(C)c1=O)C(O)=O)C(C)=O)C(C)=O
albomycin epsilon: SMILES [H+].CC(=O)N(CCCC(C(=O)NC(CCCN(C(=O)C)[O-])C(=O)NC(CCCN(C(=O)C)[O-])C(=O)NC(CO)C(=O)NC(C(C1C(C(C(S1)N2C=CC(=N)N(C2=O)C)O)O)O)C(=O)[O-])N)[O-].[Fe+3]

Genes, in cluster order
AFJ20766.1 (141 aa, + strand): hypothetical protein
AFJ20767.1 (192 aa, - strand): N-acyltransferase. predicted role: biosynthetic, additional
AFJ20768.1 (449 aa, - strand): ornithine monooxygenase. predicted role: biosynthetic; domains Orn_monoox
AFJ20769.1 (621 aa, - strand): hypothetical protein
AFJ20770.1 (354 aa, - strand): D-cysteine desulfhydrase. predicted role: biosynthetic, additional; domains PALP
AFJ20771.1 (580 aa, - strand): carbamoyltransferase. predicted role: biosynthetic, additional; domains Carbam_trans_N
AFJ20772.1 (253 aa, - strand): deoxynucleoside kinase
AFJ20773.1 (436 aa, - strand): serine hydroxymethyltransferase
AFJ20774.1 (260 aa, - strand): sam-dependent methyltransferase. predicted role: biosynthetic, additional
AFJ20775.1 (325 aa, - strand): Fe-S radical SAM. predicted role: biosynthetic, additional; domains SPASM
AFJ20776.1 (428 aa, + strand): seryl-tRNA synthetase
AFJ20777.1 (172 aa, - strand): hypothetical protein
AFJ20778.1 (276 aa, - strand): Fe-S radical SAM. predicted role: biosynthetic, additional; domains PF04055, Fer4_12
AFJ20779.1 (281 aa, + strand): putative ABC transporter. predicted role: transport
AFJ20780.1 (242 aa, + strand): ABC-2 type transporter. predicted role: transport
AFJ20781.1 (271 aa, + strand): ABC transporter. predicted role: transport
AFJ20782.1 (1659 aa, + strand): nonribosomal peptide synthetase. predicted role: biosynthetic; domain order AMP-binding - PCP - Condensation_LCL - PCP - Condensation_LCL - PCP
AFJ20783.1 (313 aa, + strand): ABC transporter. predicted role: transport
AFJ20784.1 (196 aa, - strand): nicotinamidase
AFJ20785.1 (442 aa, - strand): nicotinate phosphoribosyltransferase

References: PMID 22704654, PMID 30673214, doi:10.1021/cb300173x, doi:10.1016/j.jbc.2023.104573